PRKRA: innate immunity interactions
Curated in InnateDB. Organism: Homo sapiens.

BMI1 interacts with PRKRA (physical association). coimmunoprecipitation, epithelial cell, prostate gland, PMID 24457600; affinity chromatography technology, PMID 24457600
CAPRIN1 physically interacts with PRKRA (physical interaction). coimmunoprecipitation, PMID 25784705
Complex of 3 interactors (physical association). pull down, PMID 25784705
Complex of 37 interactors (physical association). anti tag coimmunoprecipitation, epithelial cell, embryonic kidney cell line, PMID 21903422
G3BP1 physically interacts with PRKRA (physical interaction). pull down, PMID 25784705
PRKRA physically interacts with CHUK (physical interaction). coimmunoprecipitation, fibroblast, fibroblast cell line, PMID 11313968